Reaction: H+ + Cyclopetanone + NADH <-> NAD+ + Cyclopentanol (SABIO-RK)

Sulfolobus solfataricus: alcohol dehydrogenase (EC 1.1.1.1), adh (P39462). Source: A novel archaebacterial NAD+-dependent alcohol dehydrogenase. Purification and properties (PMID 3115775).
  Cyclopetanone + NADH => NAD+ + Cyclopentanol; pH 8, 65 °C; kcat/Km(Cyclopetanone) 833.3 M^-1 s^-1, concentration(unknown compound) 0.0005 to 0.001 mg/ml, kcat 1.017 s^-1, concentration(NADH) 0.0001 M, Km(Cyclopetanone) 0.0013 M